Mark2 (MAP/microtubule affinity regulating kinase 2)
Mus musculus, PhosphoSitePlus kinase-substrate dataset

Notation: residue and position, then seven residues on each side, with modifiable residues in lower case

Substrates (5):
- Camsap1 (calmodulin regulated spectrin-associated protein 1): S1464 PIIHNAIsHCCLAGK in CAMSAP_CKK (in vivo)
- Crtc2 (CREB regulated transcription coactivator 2): S171 sALNRtSsDsALHTs in TORC_M (in vivo, human kinase); S275 PAMNTGGsLPDLTNL in TORC_M (in vivo and in vitro, human kinase); S307 PSLSGGNsTTNLTHT in TORC_M (in vivo, human kinase)
- Kcnk18 (potassium channel, subfamily K, member 18): S279 RLsCsILsNLDEVGQ (in vitro, human kinase); S274 ELVLGRLsCsILsNL (in vivo and in vitro, human kinase); S276 VLGRLsCsILsNLDE (in vivo and in vitro, human kinase)
- Kifap3 (kinesin-associated protein 3): S60 QKIIRLKsLNANtDI in KAP (in vitro)
- Mapt (microtubule-associated protein tau): S554 NVRSkIGstENLKHQ in Tubulin-binding (in vitro, human kinase)
